Equation: [beta-GlcNAc-(1->4)-Mur2Ac(oyl-L-Ala-gamma-D-Glu-L-Lys-D-Ala-D-Ala)](n) + n D-aspartate + n ATP = [beta-GlcNAc-(1->4)-Mur2Ac(oyl-L-Ala-gamma-D-Glu-6-N-(beta-D-Asp)-L-Lys-D-Ala-D-Ala)]n + n ADP + n phosphate + n H(+)
Participants:
- [beta-GlcNAc-(1->4)-Mur2Ac(oyl-L-Ala-gamma-D-Glu-L-Lys-D-Ala-D-Ala)](n): POLYMER:14481; formula H2O(C39H63N8O19)n, charge (0)(-1)n; polymer of CHEBI:76539
- n x D-aspartate [D-aspartate(1−)]: CHEBI:29990; formula C4H6NO4, charge -1; SMILES [NH3+][C@H](CC(=O)[O-])C(=O)[O-]
- n x ATP [ATP(4−)]: CHEBI:30616; formula C10H12N5O13P3, charge -4; SMILES Nc1ncnc2c1ncn2[C@@H]1O[C@H](COP(=O)([O-])OP(=O)([O-])OP(=O)([O-])[O-])[C@@H](O)[C@H]1O
- [beta-GlcNAc-(1->4)-Mur2Ac(oyl-L-Ala-gamma-D-Glu-6-N-(beta-D-Asp)-L-Lys-D-Ala-D-Ala)]n: POLYMER:14482; formula H2O(C43H67N9O22)n, charge (0)(-2)n; polymer of CHEBI:140312
- n x ADP [ADP(3−)]: CHEBI:456216; formula C10H12N5O10P2, charge -3; SMILES Nc1ncnc2c1ncn2[C@@H]1O[C@H](COP(=O)([O-])OP(=O)([O-])[O-])[C@@H](O)[C@H]1O
- n x phosphate [hydrogenphosphate]: CHEBI:43474; formula HO4P, charge -2; SMILES O=P([O-])([O-])O
- n x H(+) [hydron]: CHEBI:15378; formula H, charge 1; SMILES [H+]
Status: approved, chemically balanced.

Enzymes curated in Swiss-Prot (1 proteins, 1 organisms):
- Enterococcus faecium (strain Aus0004): EFAU004_01690 (H8L902; experimental; PMID:16510449)

Literature: PMID:9416615, PMID:4626717, PMID:4262567, PMID:16510449

Enzyme classification: EC 6.3.1.12, D-aspartate ligase
Gene Ontology function: GO:0034025 D-aspartate ligase activity
Cross-references: KEGG R09590
Rhea entry RHEA:10752.
